Organism: Homo sapiens

Receptors in cell-cell communication lists:
WNT1 (Proto-oncogene Wnt-1): listed by OmniPath ligrecextra; inhibition
WNT10A (Protein Wnt-10a): listed by OmniPath ligrecextra; inhibition
WNT10B (Protein Wnt-10b): listed by OmniPath ligrecextra; inhibition
WNT16 (Protein Wnt-16): listed by OmniPath ligrecextra; inhibition
WNT2 (Protein Wnt-2): listed by OmniPath ligrecextra; inhibition
WNT2B (Protein Wnt-2b): listed by OmniPath ligrecextra; inhibition
WNT3 (Proto-oncogene Wnt-3): listed by OmniPath ligrecextra; inhibition
WNT3A (Protein Wnt-3a): listed by OmniPath ligrecextra; inhibition
WNT4 (Protein Wnt-4): listed by OmniPath ligrecextra; inhibition
WNT6 (Protein Wnt-6): listed by OmniPath ligrecextra; inhibition
WNT7A (Protein Wnt-7a): listed by OmniPath ligrecextra; inhibition; PMID 25731175
WNT7B (Protein Wnt-7b): listed by OmniPath ligrecextra; inhibition
WNT8A (Protein Wnt-8a): listed by OmniPath ligrecextra; inhibition
WNT8B (Protein Wnt-8b): listed by OmniPath ligrecextra; inhibition
WNT9A (Protein Wnt-9a): listed by OmniPath ligrecextra; inhibition
WNT9B (Protein Wnt-9b): listed by OmniPath ligrecextra; inhibition

Ligand: NOTUM
Protein name: Palmitoleoyl-protein carboxylesterase NOTUM